Rethinking photosensitization in therapy and sun protection
Rethinking photosensitization in therapy and sun protection. Erick L. Bastos, et al. Chem Sci. 2026 May 14;17(26). PMC13232635, F4

Molecular mechanism of membrane photodamage. (a) Two photosensitization pathways at a lipid bilayer. In the contact-independent pathway (top), an aqueous-phase absorber acting as a Type II/PS generates singlet oxygen that diffuses to the membrane (xD is the distance and τΔ is the lifetime)87,103,120,121 and forms lipid hydroperoxides via the ene reaction.93,94 In the contact-dependent pathway (bottom), a membrane-embedded absorber acting as a PI or PCI abstracts a hydrogen atom from an unsaturated lipid (Type I), generating a carbon-centered radical (L˙) that enters a self-propagating peroxidation chain. (b) Molecular targets on a representative phospholipid. Singlet oxygen undergoes electrophilic addition across double bonds, whereas the excited absorber abstracts a bisallylic hydrogen. (c) Membrane-level consequences. Hydroperoxides from the ene reaction reorient their polar heads toward the aqueous interface, increasing membrane area (∼15–20%)100,101 and inducing budding without permeabilization.88,103 β-Scission of chain-propagated lipid peroxides produces truncated aldehydes that aggregate and draw water into the bilayer interior, forming transmembrane pores (estimated diameter 16–43 nm).80,98,113 Membrane permeabilization correlates with absorber membrane affinity and Type I engagement, and not with singlet oxygen quantum yield.44,109,118
